# ykoG to ykoJ operon

Organism: Bacillus subtilis 168
Source: SubtiWiki

Genes in order:
1. ykoG (BSU_13250): two-component response regulator (OmpR family)
2. ykoH (BSU_13260): two-component sensor kinase
3. ykoI (BSU_13270): unknown
4. ykoJ (BSU_13280): unknown
